phosphatidylglycerol biosynthesis II

Organism: Arabidopsis thaliana
Source: AraCyc PMN 17

Reactions in order:
[CDP-diacylglycerol biosynthesis I]
1. glycerone phosphate + NAD(P)H + H+ => sn-glycerol 3-phosphate + NAD(P)+ (EC 1.1.1.94; GLYC3PDEHYDROGBIOSYN-RXN)
   enzyme: glycerol-3-phosphate dehydrogenase (NAD(P)+), encoded by GPDHp (AT5G40610); located in chloroplast. Note: GPDHp is one of the plastidic glycerol-3-phosphate dehydrogenases found in Arabidopsis thaliana. Its enzyme activity was confirmed through complementation of the gpsA mutant from E.coli and from in vitro enzymatic analyses. The N-terminal 55 amino acids of this protein were sufficient to direct a GFP fusion protein to the chloroplasts in mesophyll protoplasts.
2. an acyl-CoA + sn-glycerol 3-phosphate => a 1-acyl-sn-glycerol 3-phosphate + coenzyme A (EC 2.3.1.15; RXN-1381)
   enzyme: glycerol-3-phosphate 1-O-acyltransferase, encoded by AT5G60620, AT4G01950, AT3G11325
   enzyme: glycerol-3-phosphate O-acyltransferase, encoded by GPAT8 (AT4G00400); evidence: PMID 12897259. Note: Glycerol-3-phosphate acyltransferase (GPAT) catalyzes the acylation reaction at the sn-1 position of glycerol 3-phosphate. The plant cell contains three types of GPAT, which are located in the chloroplasts, mitochondria and cytoplasm. The enzyme in chloroplasts is soluble and uses acyl-(acyl-carrier protein) as the acyl donor, whereas the enzymes in the mitochondria and the cytoplasm are bound to membranes and use acyl-CoA as the acyl donor [PMID 7678766, 9370311]. Eight GPAT genes have been identified in Arabidopsis [PMID 12897259]. GPAT1 was shown to encode a mitochondrial enzyme [PMID 12897259]. GPAT4, GPAT5 and GPAT8 were shown to be essential for cutin biosynthesis [PMID 17259262, 17991776]. GPAT2, GPAT3, GPAT6 and GPAT7 have not been characterized yet. Double knockouts gpat4/gpat8 were strongly reduced in cutin and were less resistant to desiccation and to infection by fungus. They also showed striking defects in stomata structure. Overexpression of GPAT4 or GPAT8 in Arabidopsis increased the content of C16 and C18 cutin monomers in leaves and stems by 80%.
   enzyme: glycerol-3-phosphate O-acyltransferase, encoded by GPAT6 (AT2G38110), AT5G06090, AT3G11430, GPAT4 (AT1G01610)
   enzyme: Glycerol-3-phosphate acyltransferase, chloroplastic, encoded by ATS1 (AT1G32200); located in chloroplast stroma
   enzyme: glycerol-3-phosphate O-acyltransferase, encoded by GPAT1 (AT1G06520); located in mitochondrion, endoplasmic reticulum membrane; evidence: PMID 12897259, 15806101. Note: GPAT1 encodes a membrane-associated mitochondrial localized protein with glycerol-3-phosphate acyltransferase activity, based on genetic complementation of a yeast mutant [PMID 12897259]. The transcript is expressed in flower buds, siliques, leaves, and roots based on Northern blots [PMID 12897259] and it has been associated with several tissues via microarray expression analysis, as well [PMID 15806101]. Homozygous mutant gpat1 plants are male sterile due to aberrant tapetal degradation and pollen development. These mutants also have abnormal glycerolipid levels [PMID 12897259]. Substrate specificity assays in yeast extracts demonstrated that GPAT1 seems to be quite specific for sn-glycerol 3-phosphate (G-3-P) because the levels of G-3-P acylation do not show any reduction when dihydroxyacetone phosphate, lysophosphatidic acid, or sterols are added to the reaction mixture. In contrast the enzyme appears to accept several different saturated and unsaturated acyl:CoA donors. In the absence of 5 mM EDTA in the reaction mixture, the highest levels of sn-glycerol 3-phosphate acylation occured in the presence of C16:1-CoA and C18:1-CoA. However, in the presence of 5 mM EDTA, the acyl-donor preference shifted and C18:0-CoA was the best substrate [PMID 12897259].
3. an acyl-CoA + a 1-acyl-sn-glycerol 3-phosphate => a 1,2-diacyl-sn-glycerol 3-phosphate + coenzyme A (EC 2.3.1.51; RXN-1623)
   enzyme: 1-acylglycerol-3-phosphate O-acyltransferase, encoded by AT1G75020, AT3G47170, AT1G64670, AT4G24160, AT5G23110, AT1G80950, ATS2 (AT4G30580), AT3G18850, AT1G51260, AT3G57650
4. CTP + a 1,2-diacyl-sn-glycerol 3-phosphate + H+ => a CDP-diacylglycerol + pyrophosphate (EC 2.7.7.41; CDPDIGLYSYN-RXN)
   enzyme: NAD(P)H-quinone oxidoreductase subunit 5, chloroplastic, encoded by ATCG01010
   enzyme: phosphatidate cytidylyltransferase, encoded by AT3G47630, CDS2 (AT4G22340), CDS3 (AT4G26770)
   enzyme: phosphatidate cytidylyltransferase, encoded by CDS4 (AT2G45150), CDS5 (AT3G60620); located in plastid membrane, plastid
   enzyme: CDP-diacylglycerol synthase, encoded by CDS1 (AT1G62430); evidence: PMID 9085581. Note: A cDNA was cloned for the Arabidopsis CDP-diacylglycerol synthase (CDS). The CDS protein sequence does not contain any organelle targeting signal. The enzyme activity encoded by this clone was demonstrated by herterologous expression in E. coli. No further enzyme property information is available.
5. a CDP-diacylglycerol + sn-glycerol 3-phosphate => CMP + 1-(3-sn-phosphatidyl)-sn-glycerol 3-phosphate + H+ (EC 2.7.8.5; PHOSPHAGLYPSYN-RXN)
   enzyme: phosphatidylglycerolphosphate synthase, encoded by pgps2 (AT3G55030); activated by Triton X-100; inhibited by Ca2+; evidence: PMID 12609031, 11741606. Note: In plant cells, phosphatidylglycerolphosphate synthase (PGPS) is located in mitochondria, plastids, and ER. Two PGPS have been characterized from Arabidopsis, PGPS1 and PGPS2. PGPS1 is dual-targeted to mitochondria and plastids[PMID 12609031], whereas PGPS2 is mainly found in the microsome fraction. Nonetheless, the two isozymes have similar properties. Both have a pH optimum of 8.5, a requirement for divalent cation, and very similar Kms for substrates in the micromolar range. Triton X-100 stimulates enzyme activity for both isozymes. The two isozymes are more active with CDP-dipalmitoylglycerol than with CDP-dioleoylglycerol.
6. 1-(3-sn-phosphatidyl)-sn-glycerol 3-phosphate + H2O => an L-1-phosphatidyl-sn-glycerol + phosphate (EC 3.1.3.27; PGPPHOSPHA-RXN)
   enzyme: phosphatidylglycerophosphatase, encoded by AT3G58830, AT5G56610, AT2G35680

Genes (34): GPDHp, GPAT9, GPAT8, GPAT6, GPAT7, ATS1, GPAT3, GPAT5, GPAT4, GPAT1, AT3G11325, LPAT4, AT3G47170, BDG1, AT4G24160, AT5G23110, AT1G80950, ATS2, LPAT5, LPAT3, LPAT2, ndhF, AT3G47630, CDS4, CDS5, CDS1, CDS2, AT4G26770, PGPS2, AT3G58830, AT5G56610, AT2G35680, GPAT2, PGP1

Identifier: PWY4FS-8
Pathway class: Phosphatidylglycerol Biosynthesis
Part of: superpathway of phospholipid biosynthesis II (plants)
Sub-pathways: CDP-diacylglycerol biosynthesis I
